Current understanding of epigenetics mechanism as a novel target in reducing cancer stem cells resistance
Current understanding of epigenetics mechanism as a novel target in reducing cancer stem cells resistance. Saeedeh Keyvani-Ghamsari, et al. Clin Epigenetics. 2021;13:120. PMC8164819, F5

The main CSCs signaling pathways regulation by epigenetic mechanisms. Epigenetic deregulation of CSC-related signaling pathways enables cancer cells to obtain self-renewal properties and drug resistance characteristics. Hedgehog signaling pathway can be activated by Shh promoter hypomethylation and enhance HDAC1 expression. Wnt/β-catenin signaling can be strengthened by reduced DKK1 inhibitor expression of it via promoter hypermethylation and enhanced H3K27me3 and reduced acetylation at H3K16. Notch signaling focus on genes including Hes1 and Hes5 which can be active by STRAP at their promoter region

Candidate Homo sapiens genes, from OCR of the figure and alias matching: GLI1, GLI2, HDAC1, LRP5, APC, CTNNB1, DKK1, STRAP, SUZ12, HES1
